Reaction: 2-Hydroxy-6-oxo-(2'-aminophenyl)-hexa-2,4-dienoate (MNXM1369206) + H(+) (MNXM1) = 2'-aminobiphenyl-2,3-diol (MNXM2173) + O2 (MNXM735438)
Mass and charge balanced.
Compounds:
- 2-Hydroxy-6-oxo-(2'-aminophenyl)-hexa-2,4-dienoate (MNXM1369206; seedM:cpd05041), C12H10NO4, charge -1, SMILES NC1=CC=CC=C1C(=O)CC=CC(=O)C(=O)[O-]
- H(+) (MNXM1; mnx:PROTON), H, charge 1, SMILES [H+]
- 2'-aminobiphenyl-2,3-diol (MNXM2173; chebi:29010), C12H11NO2, charge 0, SMILES NC1=CC=CC=C1C1=C(O)C(O)=CC=C1
- O2 (MNXM735438; chebi:15379), O2, charge 0, SMILES O=O

The same reaction in each source database:
- ModelSEED: O2 + 2'-Aminobiphenyl-2,3-diol = H+ + 2-Hydroxy-6-oxo-(2'-aminophenyl)-hexa-2,4-dienoate

Names: R05415; 2'-aminobiphenyl-2,3-diol dioxygenase; biphenyl-2,3-diol 1,2-dioxygenase
EC numbers: 1.13.11.-; 1.13.11.39 (biphenyl-2,3-diol 1,2-dioxygenase)
Source identifiers: ModelSEED rxn03715
MetaNetX MNXR197374
